Organism: Homo sapiens

Complexes listed under this subunit:
- [this subunit] x4 [PDB; PDB:3f5n, PDB:3f02, PDB:3fgq]

Subunit: SERPINI1